Category: Nucleoplasm;Plasma membrane
Organism: Homo sapiens
Source: HPA subcellular, additional location

Members (44):
ADCY4, AMDHD1, ATG13, BCDIN3D, CCDC59, CHMP2A, CRIP2, CTSV, DNAJC6, ECM2, EIF5A, GDE1, HINT1, IL36G, KCNAB1, KLHL41, KMT2D, KRBOX5, METAP1, MICAL2, MRPL58, NPR1, PDE9A, PIP4K2C, PPP1R3C, PRC1, PRRC2A, RPE, RPEL1, SDHB, SHANK2, SIRT2, SLC39A6, SLC43A3, SLC7A14, SOCS5, STAB1, TMEM121B, TMEM176B, USP21, YIPF1, ZFP41, ZNF474, ZNF79